N-(tetradecanoyl)-L-tyrosine + O2 = (2E)-N-(tetradecanoyl)-2-dehydrotyrosine + H2O2
Rhea reaction RHEA:88483

Left side:
- N-(tetradecanoyl)-L-tyrosine [N-(tetradecanoyl)-L-tyrosine(1-)]: CHEBI:747646; formula C23H36NO4, charge -1
- O2 [dioxygen]: CHEBI:15379; formula O2, charge 0; SMILES O=O
Right side:
- (2E)-N-(tetradecanoyl)-2-dehydrotyrosine [(2E)-N-(tetradecanoyl)-2-dehydrotyrosine(1-)]: CHEBI:747713; formula C23H34NO4, charge -1
- H2O2 [hydrogen peroxide]: CHEBI:16240; formula H2O2, charge 0; SMILES OO
Status: approved, chemically balanced.
Specific form of: an N-(fatty acyl)-L-tyrosine + O2 = a (2E)-N-acyl-2-dehydrotyrosine + H2O2 (RHEA:88247)

Literature: PMID:37328106
